cholesteryl palmitate
Mus musculus, Comparative Toxicogenomics Database, MeSH C026651

Interactions in context:
- [LIPC gene mutant form co-treated with LIPG gene mutant form] results in increased abundance of cholesteryl palmitate (PMID 24777581)
- LIPG gene mutant form results in increased abundance of cholesteryl palmitate (PMID 24777581)
